AMP biosynthesis via de novo pathway in Helicobacter pylori (strain DSM 105292 / G27)

Class: Purine metabolism

Sub-pathway: AMP from IMP
Step 1 of 2: Adenylosuccinate synthetase, gene purA (HPG27_234), UniProt B5ZA21, EC 6.3.4.4
  IMP + L-aspartate + GTP = N(6)-(1,2-dicarboxyethyl)-AMP + GDP + phosphate + 2 H(+) [RHEA:15753]
  Cofactors: Mg(2+)
  Location: Cytoplasm
  Function: Plays an important role in the de novo pathway of purine nucleotide biosynthesis. Catalyzes the first committed step in the biosynthesis of AMP from IMP.
  Evidence for the pathway: by sequence model
